Pathway: thiamine diphosphate biosynthesis
Organism: Burkholderia multivorans (strain ATCC 17616 / 249)

Class: Cofactor biosynthesis

Member: Phosphomethylpyrimidine synthase, gene thiC (Bmul_2081), UniProt A9ACX9, EC 4.1.99.17
  5-amino-1-(5-phospho-beta-D-ribosyl)imidazole + S-adenosyl-L-methionine = 4-amino-2-methyl-5-(phosphooxymethyl)pyrimidine + CO + 5'-deoxyadenosine + formate + L-methionine + 3 H(+) [RHEA:24840]
  Cofactors: [4Fe-4S] cluster
  Evidence for the pathway: by sequence model
